Pathway figure: Mechanistic illustration: ITGB3-knockdown enhances osteogenic differentiation and radiosensitizes osteosarcoma cells via JNK/c-JUN/RUNX2 pathway activation
Paper: Enhancing radiosensitivity of osteosarcoma by ITGB3 knockdown: a mechanism linked to enhanced osteogenic differentiation status through JNK/c-JUN/RUNX2 pathway activation. Qiujian Lian, et al. J Exp Clin Cancer Res. 2025;44(NA). PMC12102912, F9
Text mining of the figure suggests these Homo sapiens genes: ITGA2B, ITGAV, ITGB3, RUNX2, BAX

Caption: Mechanistic illustration: ITGB3-knockdown enhances osteogenic differentiation and radiosensitizes osteosarcoma cells via JNK/c-JUN/RUNX2 pathway activation. There is a synergistic interaction between ITGB3 knockdown and irradiation in activating the JNK/c-JUN signaling pathway. Upon the elevation of phosphorylated JNK expression, an increase in the expression of phosphorylated c-JUN occurs, which then upregulates osteogenic markers, including RUNX2, OCN, and OPN, thereby suggesting the enhancement of osteogenic differentiation in osteosarcoma cells. Furthermore, the upregulation of RUNX2 promotes apoptosis by activating BAX, which subsequently enhances the expression of cleaved caspase-3, resulting in apoptosis. The osteogenic differentiation enhanced through osteogenic differentiation medium culture also exerts a proapoptotic radiosensitizing effect on osteosarcoma cells
